iAM_Pb448: Protein synthesis
Organism: Plasmodium berghei
1 reaction.
The model file names no subsystems; reactions are grouped by the subsystem or pathway that their identifiers have in BiGG, VMH, KEGG or MetaCyc, so a group may be only a fragment of its pathway.

1. Incorporation of asn-L residue into a protein (PS_asn__L_c)
   L-Asparagine => Asn X Ser FSLASH Thr l + H2O  (cytosol)
   MetaNetX MNXR103317